Ankrah2021 - Genome scale metabolic model of Drosophila gut microbe Lactobacillus brevis (BioModels MODEL2002040005): Amino sugar and nucleotide sugar metabolism
Organism: Levilactobacillus brevis
3 reactions and 3 genes.

- D-Glucosamine 6-phosphate + H2O -> D-Fructose 6-phosphate + Ammonium in the cytoplasm. Glucosamine-6-phosphate deaminase (EC 3.5.99.6), encoded by LbDm2_0581.
- N-Acetylneuraminate -> N-Acetyl-D-mannosamine + Pyruvate in the cytoplasm. N-Acetylneuraminate lyase (EC 4.1.3.3), encoded by no_DmCS_equivalent.
- N-Acetyl-D-mannosamine 6-phosphate -> N-Acetyl-D-glucosamine 6-phosphate in the cytoplasm. AMANAPE (EC 5.1.3.9), encoded by no_Lb_equivalent.

Genes: LbDm2_0581, no_DmCS_equivalent, no_Lb_equivalent